# interleukin 16 (IL16)
Organism: Homo sapiens

Receptors in cell-cell communication lists:
- CD4 (T-cell surface glycoprotein CD4): listed by Kirouac 2010